# Aloperine
KEGG compound C10748

[Properties]
Formula: C15H24N2
Exact mass: 232.1939
Mol weight: 232.3645

[Cross-references]
CAS: 56293-29-9
PubChem: 12931
ChEBI: 2609
KNApSAcK: C00002205
NIKKAJI: J12.200I
